Caption: Schema of the central carbon metabolism pathway, including the Embden-Meyerhof-Parnas-pathway (EMP pathway), the pentose-phosphate pathway (PP pathway), and the tricarboxylic acid cycle (TCA cycle).
Paper: Metabolomic Studies of Oral Biofilm, Oral Cancer, and Beyond. Jumpei Washio, et al. Int J Mol Sci. 2016 Jun;17(6):870. PMC4926404, Figure 1
Pathway figure: Schema of the central carbon metabolism pathway, including the Embden-Meyerhof-Parnas-pathway (EMP pathway), the pentose-phosphate pathway (PP pathway), and the tricarboxylic acid cycle (TCA cycle)
